ddt (ZFIN:ZDB-GENE-040625-160)
Organism: Danio rerio
Type: Gene Ontology causal activity model

Annotated activities:
- ddt acts causally upstream of or within inner ear development [genetic interaction: PMID 22210003]
- ddt has no recorded molecular function [no data found: GO_REF:0000015]
- ddt acts causally upstream of or within negative regulation of apoptotic process [genetic interaction: PMID 22210003]
Other statements:
- ddt has no recorded location [no data found: GO_REF:0000015]